Dithionite
Rattus norvegicus, Comparative Toxicogenomics Database, MeSH D004227

Dithionite results in decreased activity of protein:
- Acp5 (PMID 6886379)

Interactions in context:
- ferrous chloride inhibits the reaction [Dithionite results in decreased activity of ACP5 protein] (PMID 6886379)
- 2-(4-morpholinyl)-8-phenyl-4H-1-benzopyran-4-one inhibits the reaction [Quercetin inhibits the reaction [[Dithionite co-treated with Glucose deficiency] results in decreased phosphorylation of AKT1 protein]] (PMID 21803128)
- 2-(4-morpholinyl)-8-phenyl-4H-1-benzopyran-4-one promotes the reaction [[Dithionite co-treated with Glucose deficiency] results in decreased phosphorylation of AKT1 protein] (PMID 21803128)
- [Dithionite co-treated with Glucose deficiency] results in decreased phosphorylation of AKT1 protein (PMID 21803128)
- Quercetin inhibits the reaction [[Dithionite co-treated with Glucose deficiency] results in decreased phosphorylation of AKT1 protein] (PMID 21803128)
- [Dithionite co-treated with Glucose deficiency] results in increased expression of BAX protein (PMID 21803128)
- Quercetin inhibits the reaction [[Dithionite co-treated with Glucose deficiency] results in increased expression of BAX protein] (PMID 21803128)
- 2-(4-morpholinyl)-8-phenyl-4H-1-benzopyran-4-one inhibits the reaction [Quercetin inhibits the reaction [[Dithionite co-treated with Glucose deficiency] results in decreased expression of BCL2 protein]] (PMID 21803128)
- 2-(4-morpholinyl)-8-phenyl-4H-1-benzopyran-4-one promotes the reaction [[Dithionite co-treated with Glucose deficiency] results in decreased expression of BCL2 protein] (PMID 21803128)
- [Dithionite co-treated with Glucose deficiency] results in decreased expression of BCL2 protein (PMID 21803128)
- Quercetin inhibits the reaction [[Dithionite co-treated with Glucose deficiency] results in decreased expression of BCL2 protein] (PMID 21803128)
- [Antagomirs results in decreased expression of MIR205 mRNA] promotes the reaction [Remifentanil inhibits the reaction [[Oxygen co-treated with Dithionite] results in increased expression of CASP3 protein modified form]] (PMID 34078833)
- [Dithionite co-treated with Glucose deficiency] results in increased cleavage of CASP3 protein (PMID 21803128)
- MIR205 mRNA inhibits the reaction [Remifentanil inhibits the reaction [[Oxygen co-treated with Dithionite] results in increased expression of CASP3 protein modified form]] (PMID 34078833)
- [Oxygen co-treated with Dithionite] results in increased expression of CASP3 protein modified form (PMID 34078833)
- Quercetin inhibits the reaction [[Dithionite co-treated with Glucose deficiency] results in increased expression of CASP3 protein] (PMID 21803128)
- Remifentanil inhibits the reaction [[Oxygen co-treated with Dithionite] results in increased expression of CASP3 protein modified form] (PMID 34078833)
- [Dithionite co-treated with Glucose deficiency] results in decreased expression of GRIA2 protein (PMID 27238724)
- Genistein inhibits the reaction [[Dithionite co-treated with Glucose deficiency] results in decreased expression of GRIA2 protein] (PMID 27238724)
- [Oxygen co-treated with Dithionite] results in increased expression of MIR205 mRNA (PMID 34078833)
- Remifentanil inhibits the reaction [[Oxygen co-treated with Dithionite] results in increased expression of MIR205 mRNA] (PMID 34078833)
- [Oxygen co-treated with Dithionite] results in decreased expression of PINK1 protein (PMID 34078833)
- Remifentanil inhibits the reaction [[Oxygen co-treated with Dithionite] results in decreased expression of PINK1 protein] (PMID 34078833)

Effects on cell and tissue processes:
- [Dithionite co-treated with Glucose deficiency] results in increased apoptotic process, in Brain, Neurons, Cells, Cultured (PMID 27238724)
- [Dithionite co-treated with Glucose deficiency] results in increased apoptotic process, in Cerebral Cortex, Oligodendroglia, Cells, Cultured (PMID 21803128)
- Genistein inhibits the reaction [[Dithionite co-treated with Glucose deficiency] results in increased apoptotic process], in Brain, Neurons, Cells, Cultured (PMID 27238724)
- Quercetin inhibits the reaction [[Dithionite co-treated with Glucose deficiency] results in increased apoptotic process], in Cerebral Cortex, Oligodendroglia, Cells, Cultured (PMID 21803128)
- [Antagomirs results in decreased expression of MIR205 mRNA] promotes the reaction [Remifentanil inhibits the reaction [[Oxygen co-treated with Dithionite] results in increased negative regulation of cell population proliferation]], in Myocytes, Cardiac (PMID 34078833)
- MIR205 mRNA inhibits the reaction [Remifentanil inhibits the reaction [[Oxygen co-treated with Dithionite] results in increased negative regulation of cell population proliferation]], in Myocytes, Cardiac (PMID 34078833)
- [Oxygen co-treated with Dithionite] results in increased negative regulation of cell population proliferation, in Myocytes, Cardiac (PMID 34078833)
- Remifentanil inhibits the reaction [[Oxygen co-treated with Dithionite] results in increased negative regulation of cell population proliferation], in Myocytes, Cardiac (PMID 34078833)
- [Dithionite co-treated with Glucose deficiency] results in increased NMDA glutamate receptor activity, in Brain, Neurons, Cells, Cultured (PMID 27238724)
- Genistein inhibits the reaction [[Dithionite co-treated with Glucose deficiency] results in increased NMDA glutamate receptor activity], in Brain, Neurons, Cells, Cultured (PMID 27238724)
- [Antagomirs results in decreased expression of MIR205 mRNA] promotes the reaction [Remifentanil inhibits the reaction [[Oxygen co-treated with Dithionite] results in increased positive regulation of apoptotic process]], in Myocytes, Cardiac (PMID 34078833)
- MIR205 mRNA inhibits the reaction [Remifentanil inhibits the reaction [[Oxygen co-treated with Dithionite] results in increased positive regulation of apoptotic process]], in Myocytes, Cardiac (PMID 34078833)
- [Oxygen co-treated with Dithionite] results in increased positive regulation of apoptotic process, in Myocytes, Cardiac (PMID 34078833)
- Remifentanil inhibits the reaction [[Oxygen co-treated with Dithionite] results in increased positive regulation of apoptotic process], in Myocytes, Cardiac (PMID 34078833)
